Cartoon depicting the role of sialidases during the multistep process of myogenesis
Implications for the mammalian sialidases in the physiopathology of skeletal muscle. Alessandro Fanzani, et al. Skelet Muscle. 2012;2:23-23. PMC3534598, F1

Cartoon depicting the role of sialidases during the multistep process of myogenesis. STEP 1: During myoblast proliferation, NEU1 is complexed with PPCA and β-GAL and its activity is mainly detectable within lysosomes, whereas plasma membrane-associated NEU3 is present at low levels. On the other hand, the cytosolic NEU2 is absent. STEP 2: Myoblast fusion is characterized by an early and transient increase of NEU1 expression as well as by a long-lasting increment of both NEU2 and NEU3 expression, the latter being involved in cell-cell recognition by working on gangliosides resident on the same cell (cis-activity) or on adjacent cells (trans-activity), as shown in the enlarged box. STEP 3: In differentiated myotubes, NEU1 participates in the degradation of sialo-glycoconjugates in lysosomes but it is also targeted to the cell surface, where it may desialylate IR and IGF1R, thus affecting their responsiveness to insulin. Since NEU1 limits the lysosomal exocytosis in the fibroblasts surrounding the myofibers, NEU1 −/− mice exhibit muscle degeneration due to infiltration of connective tissues. In the cytosol of myotubes, NEU2 expression is modulated mainly through the AKT pathway during hypertrophy and atrophy. In this compartment, cytosolic N-glycans may represent suitable substrates of this enzyme. At the plasma membrane, NEU3 positively affects EGFR signaling by converting GM3 to lactosyl-ceramide, while it blocks the IR activity by conversion of GD1a to GM1. Cell surface sialylated molecules, such as NCAM, may be a target of NEU3 activity. Note that depiction of sugar chains corresponds to the simplified style used in []

Text mining of the figure suggests these Homo sapiens genes: NEU2, EGFR, NEU3, NEU1, MICE, AN
Text mining of the figure suggests these Mus musculus genes: Neu2, Egfr, Neu3, Neu1
